ZNF765 (Homo sapiens): relations recorded in Comparative Toxicogenomics Database

ZNF765 is affected by avobenzone [PMID 31016361]; benzo[a]pyrene [PMID 22316170, 27901495]; doxorubicin [PMID 29803840]; ethyl methanesulfonate [PMID 23649840]; methyl methanesulfonate [PMID 23649840]; succimer [PMID 26378955]; valproic acid [PMID 23179753].